MNXR97634: DUDP transport via dADP antiport

Reaction: dUDP [side 1] + dADP [side 2] = dUDP [side 2] + dADP [side 1]
Mass and charge balanced. Transport between compartments.
Compounds:
- dUDP (MNXM572; chebi:60471), C9H11N2O11P2, charge -3, SMILES O=C1C=CN([C@H]2C[C@H](O)[C@@H](COP(=O)([O-])OP(=O)([O-])[O-])O2)C(=O)N1
- dADP (MNXM735047; chebi:57667), C10H12N5O9P2, charge -3, SMILES NC1=NC=NC2=C1N=CN2[C@H]1C[C@H](O)[C@@H](COP(=O)([O-])OP(=O)([O-])[O-])O1

The same reaction in each source database:
- BiGG DNDPt16m (DUDP transport via dADP antiport): DADP C10H12N5O9P2 [cytosol] + DUDP C9H11N2O11P2 [mitochondrion] = DUDP C9H11N2O11P2 [cytosol] + DADP C10H12N5O9P2 [mitochondrion]
- BiGG DNDPt8m (DADP transport via dUDP antiport): DUDP C9H11N2O11P2 [cytosol] + DADP C10H12N5O9P2 [mitochondrion] = DADP C10H12N5O9P2 [cytosol] + DUDP C9H11N2O11P2 [mitochondrion]
- VMH DNDPt16m: dADP [mitochondrion] + dUDP [cytosol] => dADP [cytosol] + dUDP [mitochondrion]
- VMH DNDPt8m: dADP [cytosol] + dUDP [mitochondrion] => dADP [mitochondrion] + dUDP [cytosol]
